ASB13: innate immunity interactions
Curated in InnateDB. Organism: Homo sapiens.

ASB13 interacts with CUL5 (physical association). affinity chromatography technology, PMID 21145461; anti tag coimmunoprecipitation, epithelial cell, embryonic kidney cell line, PMID 21145461; affinity chromatography technology, PMID 24337577